MNXR147635: retinol O-fatty-acyltransferase

Reaction: all-trans-retinol (MNXM1363773) + an acyl-CoA (MNXM729253) = CoA (MNXM727276) + an all-trans-retinyl ester (MNXM728433)
Not balanced or not checked.
EC numbers: 2.3.1.76 (retinol O-fatty-acyltransferase)

The same reaction in each source database:
- MetaCyc RETINOL-O-FATTY-ACYLTRANSFERASE-RXN: all-trans-retinol + an acyl-CoA = an all-trans-retinyl ester + coenzyme A
